A compound

Properties:
- Formula: C13H23NO3
- Exact mass: 241.1678
- Mol weight: 241.33

Classification:
- Phytochemical compounds > Alkaloids > Alkaloids derived from ornithine > Tropane alkaloids

Name of this compound: Valeroidine
KEGG compound C10869

Cross-references:
- CAS: 490-96-0
- PubChem: 13052
- ChEBI: 9923
- KNApSAcK: C00002307
- J-GLOBAL: J2.781.932J
